Class: catalytic receptor

Ligands:
Endogenous: angiopoietin-1 [ANGPT1] (non-selective; human)
Endogenous: angiopoietin-4 [ANGPT4] (non-selective; human)
CEP-11981 (inhibitor, inhibition; pIC50 7.6; human; PMID 22148921)
DDR1/2 inhibitor 5n (inhibitor, inhibition; pKd 6.4; human; PMID 30075624)
altiratinib (inhibitor, inhibition, non-selective; pIC50 8.6; human)
compound 5 [PMID: 17618114] (inhibitor, inhibition; pIC50 6.6; human; PMID 17618114)
compound 8h [PMID: 21561767] (inhibitor, inhibition; pIC50 8.7; human; PMID 21561767)
compound 8i [PMID: 22765894] (inhibitor, inhibition; pIC50 6.6; human; PMID 21613405)
linifanib (inhibitor, inhibition, non-selective; pIC50 6.8; human; PMID 16648571)
merestinib (inhibitor, inhibition; pIC50 8.4; human; PMID 23275061)
pexmetinib (inhibitor, inhibition; pIC50 9.0; human; PMID 27287719)

Target: TEK receptor tyrosine kinase
Family: Type XII RTKs: TIE family of angiopoietin receptors
Genes: human TEK; mouse Tek; rat Tek